Pathway: L-methionine biosynthesis via de novo pathway
Organism: Bos taurus (Bovine)

Class: Amino-acid biosynthesis

Sub-pathway: L-methionine from L-homocysteine (BhmT route)
Step 1 of 1: Betaine--homocysteine S-methyltransferase 1, gene BHMT, UniProt Q5I597, EC 2.1.1.5
  L-homocysteine + glycine betaine => N,N-dimethylglycine + L-methionine [RHEA:22336]
  Cofactors: Zn(2+)
  Location: Cytoplasm, cytosol. Nucleus
  Function: Involved in the regulation of homocysteine metabolism. Converts betaine and homocysteine to dimethylglycine and methionine, respectively. This reaction is also required for the irreversible oxidation of choline.
  Evidence for the pathway: by similarity

Sub-pathway: L-methionine from L-homocysteine (MetH route)
Step 1 of 1: Methionine synthase, gene MTR, UniProt Q4JIJ3, EC 2.1.1.13
  (6S)-5-methyl-5,6,7,8-tetrahydrofolate + L-homocysteine => (6S)-5,6,7,8-tetrahydrofolate + L-methionine [RHEA:11172]
  Cofactors: methylcob(III)alamin, Zn(2+)
  Location: Cytoplasm
  Evidence for the pathway: by similarity
